# C3a-C3b:*-C1c:N3a-N3a
KEGG reaction class RC00598 (atom-type changes at the reaction centre, the different atoms and the matched atoms)

Substrate-product pairs:
- Mandelonitrile / Hydrogen cyanide
- Hydrogen cyanide / (S)-4-Hydroxymandelonitrile
- Hydrogen cyanide / alpha-Aminopropiononitrile
- Hydrogen cyanide / gamma-Amino-gamma-cyanobutanoate

Reactions:
- Hydrogen cyanide + Acetaldehyde + Ammonia <=> alpha-Aminopropiononitrile + H2O (R01410)
- Succinate semialdehyde + Hydrogen cyanide + Ammonia <=> gamma-Amino-gamma-cyanobutanoate + H2O (R01650)
- Mandelonitrile <=> Hydrogen cyanide + Benzaldehyde (R01767)
- (S)-4-Hydroxymandelonitrile <=> Hydrogen cyanide + 4-Hydroxybenzaldehyde (R02676)

Pathways:
- Cyanoamino acid metabolism (rn00460)
- Metabolic pathways (rn01100)
- Biosynthesis of secondary metabolites (rn01110)

Orthologs:
- (R)-mandelonitrile lyase [EC:4.1.2.10] (K08248)
- hydroxymandelonitrile lyase [EC:4.1.2.11] (K08249)
- (R)-mandelonitrile lyase [EC:4.1.2.10] (K20802)
